OptFlux repository model PpaMBEL1254: genome-scale metabolic model of Komagataella pastoris

The model has 1254 reactions, 1216 metabolites and 0 genes. Metabolites by compartment: cytosol 611, mitochondrion 242, extracellular space 167, peroxisome 81, nucleus 40, vacuole 23, endoplasmic reticulum 22, Golgi apparatus 19, cell 11.
The model file names no subsystems; reactions are grouped by the subsystem or pathway that their identifiers have in BiGG, VMH, KEGG or MetaCyc, so a group may be only a fragment of its pathway.

Subsystems (reactions, genes):
- Reactions with no subsystem: 878, 0
- Transport: 318, 0
- Exchange and demand reactions: 58, 0